tetrahydrocorticosterone:NADP+ oxidoreductase (B-specific)
KEGG reaction R04838

Equation:
Tetrahydrocorticosterone + NADP+ <=> 11beta,21-Dihydroxy-5beta-pregnane-3,20-dione + NADPH + H+

Compounds:
NADPH (C00005, C21H30N7O17P3)
NADP+ (C00006, C21H29N7O17P3)
H+ (C00080, H)
11beta,21-Dihydroxy-5beta-pregnane-3,20-dione (C05475, C21H32O4)
Tetrahydrocorticosterone (C05476, C21H34O4)

Substrate-product pairs:
NADPH / NADP+ (RC00001)
11beta,21-Dihydroxy-5beta-pregnane-3,20-dione / Tetrahydrocorticosterone (RC00144)

Pathways:
Steroid hormone biosynthesis (map00140)

Enzymes:
3alpha-hydroxysteroid 3-dehydrogenase (Si-specific) (EC 1.1.1.50)

Orthologs:
3alpha-hydroxysteroid 3-dehydrogenase / chlordecone reductase (AKR1C4, K00037): human AKR1C4
